Organism: Homo sapiens

Regulation collected from pathway and interaction resources:
FOXP3 (Forkhead box protein P3) regulates transcription of [this gene product] [HTRIdb; PMID 20554955]

Intercellular roles and location: intracellular

Target: NR2C2AP
Identifier: Q86WQ0
Protein name: Nuclear receptor 2C2-associated protein